# 4-oxalocrotonate tautomerase (EC:5.3.2.-) (pptA, b1461, UniProt P31992)

Organism: Escherichia coli K-12 MG1655
EC: 5.3.2.-

## Reactions
2-Hydroxy-5-methyl-cis,cis-muconate <=> 2-Oxo-5-methyl-cis-muconate
2-Hydroxymuconate <=> gamma-Oxalocrotonate

## Pathways
Benzoate degradation via hydroxylation (ec00362); Biphenyl degradation (ec00621); Metabolic pathways (eco01100); Microbial metabolism in diverse environments (ec01120); Toluene and xylene degradation (ec00622)